Automatic matches of the figure's words to Homo sapiens gene names (unchecked): CTNNB1, BMI1, APC

Caption: Schematic model of autoregulation of BMI1. BMI1 activates the WNT pathway by repressing the expression of DKK family members (DKKs), which leads to up-regulation of c-Myc. c-Myc in turn up-regulates BMI1 via a c-Myc binding site (E-box) that is present in its promoter. BMI1 can also directly activate expression of certain WNT factors (broken line), resulting in up-regulation of c-Myc and ultimately transcriptional up-regulation of BMI1. FZD, Frizzled; LRP, LDL receptor-related protein; DVL, Dishevelled; β-TRCP, β-transducin repeat-containing protein; APC, anaphase-promoting complex.
Paper: A Positive Feedback Loop Regulates the Expression of Polycomb Group Protein BMI1 via WNT Signaling Pathway. Joon-Ho Cho, et al. J Biol Chem. 2013 Feb 1;288(5):3406-3418. PMC3561559, F9
Pathway figure: Schematic model of autoregulation of BMI1
